Organism: Homo sapiens

Receptors in cell-cell communication lists:
- IL1RL1 (Interleukin-1 receptor-like 1): listed by Baccin 2019 (via LIANA), CellTalkDB, ConnectomeDB2025, Guide to Pharmacology (via LIANA), LRdb, NicheNet v1, NicheNet v2, OmniPath ligrecextra, connectomeDB2020; secreted ligand; predicted; stimulation; PMID 23980170, 20926795, 16286016, 19996325, 29763370, 19439663, 19559631, 29247993, 19836339, 18450470, 17145710
- IL1RAP+IL1RL1: listed by CellChatDB (via LIANA), CellPhoneDB (via LIANA), Cellinker (via LIANA), ICELLNET (via LIANA), LIANA consensus, OmniPath ligrecextra; PMID 24332029, 18450470, 20959797
- IL1RAP (Interleukin-1 receptor accessory protein): listed by ConnectomeDB2025, Guide to Pharmacology (via LIANA), NicheNet v1, NicheNet v2, OmniPath ligrecextra; predicted; stimulation; PMID 19996325, 19836339, 18450470
- IL1RL1+IL1RAP: listed by CellChatDB v2, CellPhoneDB v5, ICELLNET v2; IL1 signalling; secreted signaling; KEGG: hsa04060; Signaling by Interleukin; ligand-receptor; Cytokine: IL1 family; PMID 20959797, 24332029
- IL33R: listed by Pavlicev 2017, Qiao 2014
- IL1R1 (Interleukin-1 receptor type 1): listed by NicheNet v1; predicted

Ligand: IL33
Protein name: Interleukin-33